Ortholog: uncharacterized protein
KEGG ortholog K06869

Functional classification:
KEGG Orthology (KO) > Not Included in Pathway or Brite > Poorly characterized > Function unknown

Cross-references:
COG: COG1938
